Examples of potential signaling mechanisms involved in the O-glycosylation of IgA1
Cellular Signaling and Production of Galactose-Deficient IgA1 in IgA Nephropathy, an Autoimmune Disease. Colin Reily, et al. J Immunol Res. 2014;2014:197548. PMC4134797, F3

Examples of potential signaling mechanisms involved in the O-glycosylation of IgA1. Several signaling mechanisms likely regulate O-glycosylation patterns of IgA1 in the Golgi apparatus. In this scheme, we have highlighted examples of three types of signaling systems that are potential players in the production of galactose-deficient IgA1 (Gd-IgA1). BAFF signaling through the BAFF receptor(s) (TACI, BAFF-R, and BCMA/TRAF) prevents degradation of NF-κB and enhances its subsequent translocation to the nucleus. This mechanism represents an example of a signaling pathway related to survival and proliferation of cells producing Gd-IgA1. Cytokine LIF, that binds the LIF-R/gp130 receptor complex, signals in B cells through STAT1 phosphorylation by JAK, followed by dimerization and translocation of the active STAT dimers to the nucleus. IL-6 activates the STAT3 pathway in B cells via JAK activation at the IL-6/gp130 complex. LIF and IL-6 signaling pathways are examples of a mechanism by which environmental factors may alter expression of specific glycosyltransferases. Activation of the MAPK pathways through various intraextracellular mechanisms can lead directly to the Golgi apparatus. MAPK signaling in B cells is another example of a pathway for an environment-mediated influence to change expression of specific glycosyltransferases, to signal directly to the Golgi apparatus, or both.

Candidate Homo sapiens genes, from OCR of the figure and alias matching: TRAF4, TNFRSF13C, TRAF1, TYK2, LIF, IL6, MAPK10, MAPK11, TRAF3, MAPK3, JAK3, TRAF6, MAPK9, TNFRSF13B, TNFRSF17, MAPK1, TRAF7, TNFSF13B, LIFR, MAPK8, MAPK12, NFKB1, MAPK14, JAK2, TRAF2, TRAF5, IL6R, JAK1, MAPK13
